Caption: The non-mevalonate pathway. The non-mevalonate pathway produces isopentenyl diphosphate (IPP). It is an alternative pathway in bacteria and does not exist in the human host which uses the mevalonate pathway to produce IPP. The non-melavonate pathway was highly enriched with genes that were predicted to be essential. Reactions are given by their EC number and the gene symbol of the genes of the corresponding enzymes.
Paper: Identifying essential genes in bacterial metabolic networks with machine learning methods. Kitiporn Plaimas, et al. BMC Syst Biol. 2010;4:56-56. PMC2874528, F4
Pathway figure: The non-mevalonate pathway
